Sub-pathway of the MAPK signaling pathway identified on the basis of sub-pathway strategy
Identification of pathways significantly associated with spondyloarthropathy/ankylosing spondylitis using the sub-pathway method. Ming Ding, et al. Mol Med Rep. 2018 Oct;18(4):3825-3833. PMC6131564, F2

Sub-pathway of the MAPK signaling pathway identified on the basis of sub-pathway strategy. Red and green nodes respectively denote long non-coding RNAs and mRNAs. MAPK, mitogen-activated protein kinase.

Automatic matches of the figure's words to Homo sapiens gene names (unchecked): MAP2K7, MAPK4, MOS, MAP2K4, MAP2K1, MAP3K1, FOS, MAP2K3, LINC00242, MIR600HG
